Thomas2014 - The effect of aspirin resistance on platelet metabolism (constraint-based modelling) (BioModels MODEL1401290000): Oxidative Phosphorylation
Organism: an unnamed organism
5 reactions and 91 genes.

- H2O cytosol + Diphosphate cytosol → H+ cytosol + 2 Phosphate cytosol in the cytosol. inorganic diphosphatase (EC 3.6.1.1), encoded by 5464.
- Phosphate mitochondria [mitochondrion] + 4 H+ cytosol [cytosol] + ADP mitochondria [mitochondrion] → 3 H+ mitochondria [mitochondrion] + H2O mitochondria [mitochondrion] + ATP mitochondria [mitochondrion]. ATP synthase (four protons for one ATP) (EC 3.6.3.14), encoded by 513 and 514 and 515 and 516 and 517 and 518 and 10632 and 521 and 522 and 10476 and 9551 and 498 and 4905 and 506 and 509.
- O2 mitochondria [mitochondrion] + 8 H+ mitochondria [mitochondrion] + 4 Ferrocytochrome C mitochondria [mitochondrion] → 2 H2O mitochondria [mitochondrion] + 4 H+ cytosol [cytosol] + 4 Ferricytochrome c mitochondria [mitochondrion]. cytochrome c oxidase, mitochondrial Complex IV (EC 1.9.3.1), encoded by 4512 and 4513 and 1346 and 1347 and 9167 and 1349 and 1350 and 9377 and 1351 and 125965 and 1345 and 4514 and 1329 and 341947 and 1327 and 170712 and 1337 and 1339 and 1340 and 84701.
- 2 H+ mitochondria [mitochondrion] + 2 Ferricytochrome c mitochondria [mitochondrion] + Ubiquinol-10 mitochondria [mitochondrion] → 4 H+ cytosol [cytosol] + 2 Ferrocytochrome C mitochondria [mitochondrion] + Ubiquinone-10 mitochondria [mitochondrion]. ubiquinol-6 cytochrome c reductase, Complex III, encoded by 1537 and 29796 and 4519 and 27089 and 7381 and 7384 and 7385 and 7386 and 7388 and 10975.
- 5 H+ mitochondria [mitochondrion] + Ubiquinone-10 mitochondria [mitochondrion] + Nicotinamide adenine dinucleotide - reduced mitochondria [mitochondrion] → Nicotinamide adenine dinucleotide mitochondria [mitochondrion] + 4 H+ cytosol [cytosol] + Ubiquinol-10 mitochondria [mitochondrion]. NADH dehydrogenase, mitochondrial, encoded by 51079 and 374291 and 55967 and 7991 and 4536 and 4537 and 4538 and 4539 and 4540 and 4541 and 4535 and 126328 and 4694 and 4695 and 4696 and 4697 and 4698 and 4700 and 4701 and 4702 and 4704 and 4705 and 4706 and 4707 and 4708 and 4709 and 4710 and 4711 and 4712 and 4713 and 4714 and 4715 and 4716 and 4717 and 4718 and 4719 and 4720 and 4722 and 4723 and 4724 and 4725 and 4726 and 4728 and 4729 and 4731.